Reduction, Cholesterol transport in mitochondria
Key event 447, AOP-Wiki

Level of organisation: Cellular
Cell type: steroid hormone secreting cell
Component: process mitochondrial transport (GO:0006839), object cholesterol (CHEBI:16113), action decreased
Upstream events: Decrease, Steroidogenic acute regulatory protein (STAR); Decrease, Translocator protein (TSPO)
Downstream events: Reduction, Testosterone synthesis in Leydig cells
Taxa (evidence): mouse (high), human (high), rat (high)

Part of:
- PPARα activation in utero leading to impaired fertility in males (AOP 18, as key event)
- PPARα activation leading to impaired fertility in adult male rodents (AOP 51, as key event)

How it works:
Biological state
Steroidogenesis begins with the transport of cholesterol from intracellular stores into mitochondria. This process involves a series of protein-protein interactions involving cytosolic and mitochondrial proteins located at both the outer and inner mitochondrial membranes. In steroidogenic cells the cholesterol import to the mitochondrial inner membrane is crucial for steroid synthesis (Rone, Fan, and Papadopoulos 2009). This process is facilitated by the Scavenger Receptor Class B, type 1 (SR-B1) [more relevant for rodents, than for humans] that mediates the selective uptake of cholesterol esters from high-density lipoproteins. Steroidogenic acute regulatory protein (STAR) and the translator protein (TSPO) [former peripheral benzodiazepine receptor (PBR)] mediate cholesterol transport from the outer to the inner mitochondrial membrane. The conversion of cholesterol to pregnenolone is done by Cholesterol side-chain cleavage enzyme (P450scc), the start of steroidogenesis [reviewed in (Miller and Auchus 2011)].
Biological compartments
In mitochondria of steroidogenic tissues there are two specialized mechanisms related to hormone synthesis: one by which cholesterol is delivered to the mitochondria and the other by which specialized intra-mitochondrial enzymes participate in the synthesis of hormonal steroids.
General role in biology
Systemic steroid hormones are primarily formed by the gonads, adrenal glands, and during in utero development by the placenta. Some other organs like brain (Baulieu 1998), and heart (Kayes-Wandover and White 2000) have also been identified as steroid-producing tissues, mainly for local needs. The steroid hormones are indispensable for mammalian life. They are made from cholesterol via complex biosynthetic pathways that are initiated by specialized, tissue-specific enzymes in mitochondria. These hormones include glucocorticoids (cortisol, corticosterone) and mineralocorticoids (aldosterone) produced in the adrenal cortex, estrogens (estradiol), progestins (progesterone) and androgens (testosterone, dihydrotestosterone) produced in the gonads, and calciferols (1,25-dihydroxy vitamin D [1,25OH2D]) produced in the kidneys (Miller and Auchus 2011). Cholesterol is the precursor for the synthesis of steroid hormones in mitochondria. Steroidogenesis begins with the metabolism of cholesterol to pregnenolone facilitated by P450scc. The rate of steroid formation depends on the rate of cholesterol transport from intracellular stores to the inner mitochondrial membrane and the loading of P450scc with cholesterol (Miller and Auchus 2011).
Interference with one or more of these reactions leads to reduced steroid production.

How it is measured or detected:
This KE can be indirectly measured by:
1. Expression of the proteins involved in cholesterol transport by qPCR or Western blot.
3. Cholesterol transport to the mitochondrial inner membrane in intact cells:
- Indirectly as pregnenolone formation by cells. The pregnenolone concentration is assayed by commercially available radioimmunoassays and reflects the amount of cholesterol transported to the mitochondrial inner membrane (Charman et al. 2010).
- Filipin staining is one of the most widely used tools for studying intracellular cholesterol distribution. The fluorescent detergent filipin binds selectively to cholesterol (and not to cholesterol esters) (Schroeder, Holland, and Bieber 1971). Filipin can be only used for the qualitative analysis of cholesterol distribution, since its fluorescence intensity is not necessarily linearly related to cholesterol content.
The cholesterol transport can be measured in vitro cultured Leydig cells. The methods for culturing Leydig cells can be found in the Database Service on Alternative Methods to animal experimentation (DB-ALM):
Leydig Cell-enriched Cultures [1]
Testicular Organ and Tissue Culture Systems [2]

Taxonomic applicability:
The enzymes needed for cholesterol transport were found in amphioxus and are present in vertebrates (Albalat et al. 2011).

References:
Albalat, Ricard, Frédéric Brunet, Vincent Laudet, and Michael Schubert. 2011. “Evolution of Retinoid and Steroid Signaling: Vertebrate Diversification from an Amphioxus Perspective.” Genome Biology and Evolution 3: 985–1005. doi:10.1093/gbe/evr084.
Baulieu, E E. 1998. “Neurosteroids: A Novel Function of the Brain.” Psychoneuroendocrinology 23 (8) (November): 963–87.
Charman, Mark, Barry E Kennedy, Nolan Osborne, and Barbara Karten. 2010. “MLN64 Mediates Egress of Cholesterol from Endosomes to Mitochondria in the Absence of Functional Niemann-Pick Type C1 Protein.” Journal of Lipid Research 51 (5) (May): 1023–34. doi:10.1194/jlr.M002345.
Kayes-Wandover, K M, and P C White. 2000. “Steroidogenic Enzyme Gene Expression in the Human Heart.” The Journal of Clinical Endocrinology and Metabolism 85 (7) (July): 2519–25. doi:10.1210/jcem.85.7.6663.
Miller, Walter L, and Richard J Auchus. 2011. “The Molecular Biology, Biochemistry, and Physiology of Human Steroidogenesis and Its Disorders.” Endocrine Reviews 32 (1) (February): 81–151. doi:10.1210/er.2010-0013.
Rone, Malena B, Jinjiang Fan, and Vassilios Papadopoulos. 2009. “Cholesterol Transport in Steroid Biosynthesis: Role of Protein-Protein Interactions and Implications in Disease States.” Biochimica et Biophysica Acta 1791 (7) (July): 646–58. doi:10.1016/j.bbalip.2009.03.001.
Schroeder, F, J F Holland, and L L Bieber. 1971. “Fluorometric Evidence for the Binding of Cholesterol to the Filipin Complex.” The Journal of Antibiotics 24 (12) (December): 846–9.
Steer, C. 1984. “Detection of Membrane Cholesterol by Filipin in Isolated Rat Liver Coated Vesicles Is Dependent upon Removal of the Clathrin Coat.” The Journal of Cell Biology 99 (1) (July 1): 315–319. doi:10.1083/jcb.99.1.315.